A KEGG ortholog group

Pathways:
- Spliceosome (map03040)
- Viral carcinogenesis (map05203)
- MicroRNAs in cancer (map05206)

Diseases:
- Au-Kline syndrome (H01930)

Functional classification:
- KEGG Orthology (KO) > Brite Hierarchies > Protein families: genetic information processing > Spliceosome
- Spliceosome > Common components > Common spliceosomal components > hnRNP proteins

Name of this ortholog: heterogeneous nuclear ribonucleoprotein K
KEGG ortholog K12886
Symbol: HNRNPK

Genes in model organisms:
- Homo sapiens (human): HNRNPK
- Mus musculus (house mouse): Hnrnpk
- Drosophila melanogaster (fruit fly): HnRNP-K
- Caenorhabditis elegans (nematode): hrpk-1
- Rattus norvegicus (rat): 100359916, Hnrnpk
- Danio rerio (zebrafish): hnrpkl, hnrnpk

References:
- Liu Y et al. Heterogeneous nuclear ribonucleoprotein K, an RNA-binding protein, is required for optic axon regeneration in Xenopus laevis. J Neurosci 32:3563-74 (2012) doi:10.1523/JNEUROSCI.5197-11.2012
- Pelisch F et al. DNA damage-induced heterogeneous nuclear ribonucleoprotein K sumoylation regulates p53 transcriptional activation. J Biol Chem 287:30789-99 (2012) doi:10.1074/jbc.M112.390120
